Regulatory function of oncogenic and tumor suppressor long non-coding RNAs in MiR-Axis signaling pathway in the pathogenesis of esophageal cancer
Current advances in the functional role of long non-coding RNAs in the oncogenesis and metastasis of esophageal squamous cell carcinoma: a narrative review. Haitao Wei, et al. Transl Cancer Res. 2025 Mar 27;14(3). PMC11985188, F7

The regulatory function of oncogenic and tumor suppressor long non-coding RNAs in MiR-Axis signaling pathway in the pathogenesis of esophageal cancer. ACACA, acetyl-coenzyme A carboxylase alpha; EMT, epithelial-mesenchymal transition; ESCC, esophageal squamous cell carcinoma; FASN, Fatty acid synthase; FOXP2, forkhead box p2; HIF1AN, Hypoxia inducible factor 1 subunit alpha inhibitor; IGF1R, insulin-like growth factor 1 receptor; P, phosphorylation; PBX3, Pre-B cell leukemia homeobox 3; SCD1, Stearoyl-coA desaturase 1; SPHK1, sphingosine kinase 1; VEGFA, vascular endothelial growth factor A

Candidate Homo sapiens genes, from OCR of the figure and alias matching: VEGFA, PTEN, HEIH, PBX3
